Organism: Methanosarcina barkeri (strain Fusaro / DSM 804)

Sub-pathway: 5-aminolevulinate from L-glutamyl-tRNA(Glu)
Step 1 of 2: Glutamyl-tRNA reductase, gene hemA (Mbar_A1462), UniProt Q46CH3, EC 1.2.1.70
  (S)-4-amino-5-oxopentanoate + tRNA(Glu) + NADP(+) = L-glutamyl-tRNA(Glu) + NADPH + H(+) [RHEA:12344]
  Evidence for the pathway: by sequence model
Step 2 of 2: Glutamate-1-semialdehyde 2,1-aminomutase, gene hemL (Mbar_A1464), UniProt Q46CH1, EC 5.4.3.8
  (S)-4-amino-5-oxopentanoate = 5-aminolevulinate [RHEA:14265]
  Cofactors: pyridoxal 5'-phosphate
  Location: Cytoplasm
  Evidence for the pathway: by sequence model

Sub-pathway: coproporphyrinogen-III from 5-aminolevulinate
Step 2 of 4: Probable porphobilinogen deaminase, gene hemC (Mbar_A1465), UniProt Q46CH0, EC 2.5.1.61
  4 porphobilinogen + H2O = hydroxymethylbilane + 4 NH4(+) [RHEA:13185]
  Cofactors: dipyrromethane
  Function: Tetrapolymerization of the monopyrrole PBG into the hydroxymethylbilane pre-uroporphyrinogen in several discrete steps.
  Evidence for the pathway: by sequence model

Pathway: protoporphyrin-IX biosynthesis (porphyrin-containing compound metabolism) in Methanosarcina barkeri (strain Fusaro / DSM 804).
